SynGO synapse annotation of RPS13
GO-CAM causal activity model. Organism: Homo sapiens.
Rationale: Human PSD was isolated from neocortical biopsies of nine adults and subjected to mass-spectrometry analysis. Supplementary Table 12 lists 748 proteins that were detected in all three replicates ("consensus hPSD").. Experimental description: "Biopsies of adults"
Gene products: RPS13

Annotated activities:
1. activity of RPS13 [PMID 21170055]
   occurs in: postsynaptic density (part of neocortex) [PMID 21170055]